Pathway figure: PKIB oncogenic signaling pathway interactions
Paper: PKIB, a Novel Target for Cancer Therapy. Anna Musket, et al. Int J Mol Sci. 2024 May;25(9). PMC11083500, F2
Text mining of the figure suggests these Homo sapiens genes: FOS, FOSB, JUN, JUNB, JUND, FOSL1, FOSL2, PKIB, CDH1, CDH10, CDH11, CDH12, CDH13, CDH15, CDH16, CDH17, CDH18, CDH19, CDH2, CDH20, CDH22, CDH24, CDH3, CDH4, CDH5, CDH6, CDH7, CDH8, CDH9, PRKAR1A, PRKAR1B, PRKAR2A, PRKAR2B, PRKACA, PRKACB, PRKACG, HIF1A, CREB1, CREB3, CREB5, CREB3L1, CREB3L2, CREB3L3, CREB3L4, CREM, ATF1, ATF2, AKT1, AKT2, AKT3, FZD4, NMUR1, LPAR3, LGR6, MRGPRX3, MRGPRX4, GPR151, OXER1, GPRC6A, MRGPRX1, VN1R17P, GPR166P, GRM1, GRM2, GRM3, GRM4, GRM5, GRM6, GRM7, GRM8, CASR, GABBR1, GABBR2, GPR156, GPR158, GPR179, GPRC5A, GPRC5B, GPRC5C, GPRC5D, CAMP

Caption: The PKIB oncogenic signaling pathway interactions. (A). In the estrogen receptor pathway (gray arrow), cytosolic estrogen bound to ERα translocates to the nucleus, where it can interact with AP1 on the promotor of PKIB to increase the expression and proliferation potential of PKIB. (B). In the PKA pathway (green arrows), GPCR signaling activates PKA through cAMP; the PKA-c subunit then disassociates from the PKA complex and activates AKT in the cytosol and CREB in the nucleus. (C). Under hypoxic conditions (blue arrows), HIF1α upregulates PKIB protein expression as well as increases the Warburg effect by modulating glycolysis. (D). Representative PKIB signaling (red arrows/inhibitors) showing nuclear PKIB being exported to the cytosol where it interacts with PKA-c to modulate AKT phosphorylation while maintaining PKA-c in the cytosol to inhibit PKA-c/CREB transcriptional activation. It is also demonstrated that PKIB decreases E-cadherin while increasing vimentin to reduce the metastatic potential in osteosarcoma. (E). Oncogenic AKT signaling pathway (black arrows/inhibitors) showing that the inhibition of PI3K mitigates the phosphorylation of AKT by PKA-c/PKIB. Figure created in BioRender
